Pathway figure: Regulatory Roles of Phospholipase A2 Enzymes and Bioactive Lipids in Mast Cell Biology
Paper: Regulatory Roles of Phospholipase A2 Enzymes and Bioactive Lipids in Mast Cell Biology. Yoshitaka Taketomi, et al. Front Immunol. 2022;13:923265. PMC9271868, F1
Text mining of the figure suggests these Homo sapiens genes: PC, LPCAT2, LTA, GPR101, LPA, GPR31, LTC4S, GPR37, GPR55, LGR6

Caption: PLA2-driven lipid mediator pathways. Lysophospholipids (such as lysophosphatidylcholine (LPC), lysophosphatidylethanolamine (LPE), lysophosphatidylserine (LPS), lysophosphatidylglycerol (LPG), lysophosphatidylinositol (LPI) and LPA) and polyunsaturated fatty acids (such as AA, EPA and DHA) released from membrane phospholipids (PC, PE, PS, phosphatidylinositol (PI), phosphatidylglycerol (PG) and phosphatidic acid (PA)) by PLA2 are metabolized by downstream enzymes into various lipid mediators, which in turn act on their specific receptors on target cells. In the PLA2-lysophospholipid axis, various lysophospholipids are converted by autotaxin (ATX) into LPA, and alkyl-LPC is converted by LPC acyltransferase 2 (LPCAT2) into PAF. In the PLA2-PUFA axis, ω6 AA released by PLA2 is metabolized into prostanoids including PGD2, PGE2, PGF2α, PGI2, TXA2, and 12-hydroxyheptadecatrenoic acid (12-HHT) via the COX pathway involving COX-1 or COX-2 and terminal PG synthases (PGDS, PGES, PGF2α synthase (PGFS), PGI2 synthase (PGIS) and TXA2 synthase (TXAS)), or into LTB4 and cysLTs (LTC4, D4 and E4) via the 5-LOX pathway involving 5-LOX, its cofactor 5-LOX-activating protein (FLAP), and terminal LT synthases (LTA4H and LTC4S). Combined actions of 15-LOX and 5-LOX give rise to lipoxins (e.g., LXA4), an AA-derived SPM. ω3 PUFAs (e.g., EPA and DHA) are metabolized by LOXs and/or CYP450s into various SPMs including hydroxy-EPA (e.g., 18-HEPE), hydroxy-DHA (e.g., 14- and 17-HDHAs), E- and D-series resolvins (e.g., RvE1-3 and RvD1-6), protectin D1 (PD1), maresins (e.g., MaR1-2), and ω3 epoxides (e.g., 17,18-EpETE).
